A KEGG ortholog group

## Pathways
* ABC transporters (map02010)

## Functional classification
* KEGG Orthology (KO) > Brite Hierarchies > Protein families: signaling and cellular processes > Transporters
* Transporters > ABC transporters, prokaryotic type > Mineral and organic ion transporters > Thiamine transporter

The ortholog described above: thiamine transport system permease protein
KEGG ortholog K02063
Symbol: thiP

## Genes in model organisms
* Escherichia coli K-12 MG1655: thiP

## Cross-references
* COG: COG1178
* TC: 3.A.1.19

## References
* Webb E et al. thiBPQ encodes an ABC transporter required for transport of thiamine and thiamine pyrophosphate in Salmonella typhimurium. J Biol Chem 273:8946-50 (1998) PMID:9535878
